3-O-[beta-D-Xyl-(1->4)-Rib-ol-P-Rib-ol-P-3-beta-D-GalNAc-(1->3)-beta-D-GlcNAc-(1->4)-(O-6-P-alpha-D-Man)]-Thr-[protein] + UDP-alpha-D-glucuronate = 3-O-[beta-D-GlcA-(1->3)-beta-D-Xyl-(1->4)-Rib-ol-P-Rib-ol-P-3-beta-D-GalNAc-(1->3)-beta-D-GlcNAc-(1->4)-(O-6-P-alpha-D-Man)]-Thr-[protein] + UDP + H(+)
Rhea reaction RHEA:46860

Participants:
- 3-O-[beta-D-Xyl-(1->4)-Rib-ol-P-Rib-ol-P-3-beta-D-GalNAc-(1->3)-beta-D-GlcNAc-(1->4)-(O-6-P-alpha-D-Man)]-Thr-[protein]: GENERIC:15023; reactive part 3-O-[beta-D-xylosyl-(1->4)-(D-ribitylphospho)2-3-N-acetyl-beta-D-galactosaminyl-(1->3)-N-acetyl-beta-D-glucosaminyl-(1->4)-O-6-phospho-alpha-D-mannosyl]-L-threonine residue (CHEBI:142405)
- UDP-alpha-D-glucuronate [UDP-α-D-glucuronate(3−)]: CHEBI:58052; formula C15H19N2O18P2, charge -3; SMILES O=C([O-])[C@H]1O[C@H](OP(=O)([O-])OP(=O)([O-])OC[C@H]2O[C@@H](n3ccc(=O)[nH]c3=O)[C@H](O)[C@@H]2O)[C@H](O)[C@@H](O)[C@@H]1O
- 3-O-[beta-D-GlcA-(1->3)-beta-D-Xyl-(1->4)-Rib-ol-P-Rib-ol-P-3-beta-D-GalNAc-(1->3)-beta-D-GlcNAc-(1->4)-(O-6-P-alpha-D-Man)]-Thr-[protein]: GENERIC:17482; reactive part 3-O-[beta-D-GlcA-(1->3)-beta-D-Xyl-(1->4)-Rib-ol-P-Rib-ol-P-3-beta-D-GalNAc-(1->3)-beta-D-GlcNAc-(1->4)-O-6-P-alpha-D-Man]-L-threonine residue (CHEBI:177336)
- UDP [UDP(3−)]: CHEBI:58223; formula C9H11N2O12P2, charge -3; SMILES O=c1ccn([C@@H]2O[C@H](COP(=O)([O-])OP(=O)([O-])[O-])[C@@H](O)[C@H]2O)c(=O)[nH]1
- H(+) [hydron]: CHEBI:15378; formula H, charge 1; SMILES [H+]
Reaction SMILES (left to right): *N[C@H](C(*)=O)[C@@H](C)O[C@H]1O[C@H](COP(=O)([O-])[O-])[C@@H](O[C@@H]2O[C@H](CO)[C@@H](O)[C@H](O[C@@H]3O[C@H](CO)[C@H](O)[C@H](OP(=O)([O-])OC[C@@H](O)[C@@H](O)[C@@H](O)COP(=O)([O-])OC[C@@H](O[C@@H]4OC[C@@H](O)[C@H](O)[C@H]4O)[C@@H](O)[C@@H](O)CO)[C@H]3NC(C)=O)[C@H]2NC(C)=O)[C@H](O)[C@@H]1O.O=C1C=CN([C@@H]2O[C@H](COP(=O)([O-])OP(=O)([O-])O[C@H]3O[C@H](C(=O)[O-])[C@@H](O)[C@H](O)[C@H]3O)[C@@H](O)[C@H]2O)C(=O)N1>>*N[C@H](C(*)=O)[C@@H](C)O[C@H]1O[C@H](COP(=O)([O-])[O-])[C@@H](O[C@@H]2O[C@H](CO)[C@@H](O)[C@H](O[C@@H]3O[C@H](CO)[C@H](O)[C@H](OP(=O)([O-])OC[C@@H](O)[C@@H](O)[C@@H](O)COP(=O)([O-])OC[C@@H](O[C@@H]4OC[C@@H](O[C@@H]5O[C@H](C(=O)[O-])[C@@H](O)[C@H](O)[C@H]5O)[C@H](O)[C@H]4O)[C@@H](O)[C@@H](O)CO)[C@H]3NC(C)=O)[C@H]2NC(C)=O)[C@H](O)[C@@H]1O.O=C1C=CN([C@@H]2O[C@H](COP(=O)([O-])OP(=O)([O-])[O-])[C@@H](O)[C@H]2O)C(=O)N1.[H+]
Status: approved, chemically balanced.
Cross-references: MetaCyc RXN-19403; KEGG R12296

Enzymes curated in Swiss-Prot (5 proteins, 5 organisms):
- Danio rerio (Zebrafish) (Brachydanio rerio): b4gat1, Beta-1,4-glucuronyltransferase 1 (L7YAI7; experimental; PMID:23359570)
- Homo sapiens (Human): B4GAT1, Beta-1,4-glucuronyltransferase 1 (O43505; experimental; PMID:19587235, PMID:23359570, PMID:25279697, PMID:25279699)
- Mus musculus (Mouse): B4gat1, Beta-1,4-glucuronyltransferase 1 (Q8BWP8; experimental; PMID:23217742, PMID:25279699)
- Bos taurus (Bovine): B4GAT1, Beta-1,4-glucuronyltransferase 1 (Q5EA01; by similarity)
- Pongo abelii (Sumatran orangutan) (Pongo pygmaeus abelii): B4GAT1, Beta-1,4-glucuronyltransferase 1 (Q5R4S2; by similarity)

Literature: PMID:25279699
